Vinnakota2006_MuscleGlycogenolysis_ModelB (BioModels MODEL1006230053) (part 2 of 2)

Publication: PMID 16617075

This a model from the article:
Dynamics of muscle glycogenolysis modeled with pH time course computation and pH-dependent reaction equilibria and enzyme kinetics.
Vinnakota K, Kemp ML, Kushmerick MJ. Biophys J 2006 Aug 15;91(4):1264-87 16617075 ,
Abstract:
Cellular metabolites are moieties defined by their specific binding constants to H+, Mg2+, and K+ or anions without ligands. As a consequence, every biochemical reaction in the cytoplasm has an associated proton stoichiometry that is generally noninteger- and pH-dependent. Therefore, with metabolic flux, pH is altered in a medium with finite buffer capacity. Apparent equilibrium constants and maximum enzyme velocities, which are functions of pH, are also altered. We augmented an earlier mathematical model of skeletal muscle glycogenolysis with pH-dependent enzyme kinetics and reaction equilibria to compute the time course of pH changes. Analysis shows that kinetics and final equilibrium states of the closed system are highly constrained by the pH-dependent parameters. This kinetic model of glycogenolysis, coupled to creatine kinase and adenylate kinase, simulated published experiments made with a cell-free enzyme mixture to reconstitute the network and to synthesize PCr and lactate in vitro. Using the enzyme kinetic and thermodynamic data in the literature, the simulations required minimal adjustments of parameters to describe the data. These results show that incorporation of appropriate physical chemistry of the reactions with accurate kinetic modeling gives a reasonable simulation of experimental data and is necessary for a physically correct representation of the metabolic network. The approach is general for modeling metabolic networks beyond the specific pathway and conditions presented here.
This model was taken from the CellML repository and automatically converted to SBML.
The original model was: Vinnakota K, Kemp ML, Kushmerick MJ. (2006) - version=1.0
The original CellML model was created by:
Geoffrey Nunns
The University of Auckland

- dmgLACdpH = Mg / c0 * 10^(-pH_cy + pKa1_LAC + pKamg_LAC) * ln(10) / P_LAC^2
- NH_ULAC = 5
- deltaGof_ULAC = -516.72
- deltaGpof_ULAC = deltaGof_ULAC + NH_ULAC * ln(10) * R * T * pH_cy - IcorrdeltaGpof * (1 - NH_ULAC)
- dNH_GLY = -10
- deltaGpo_GLY = 655.7 + dNH_GLY * ln(10) * R * T * pH_cy
- NH_NAD = 26
- deltaGof_NAD = 0
- deltaGpof_NAD = deltaGof_NAD + NH_NAD * ln(10) * R * T * pH_cy - IcorrdeltaGpof * (1 - NH_NAD)
- NH_NADH = 27
- deltaGof_NADH = 22.65
- deltaGpof_NADH = deltaGof_NADH + NH_NADH * ln(10) * R * T * pH_cy - IcorrdeltaGpof * (4 - NH_NADH)
- NH_H2O = 2
- deltaGof_H2O = -237.19
- deltaGpof_H2O = deltaGof_H2O + NH_H2O * ln(10) * R * T * pH_cy - IcorrdeltaGpof * (0 - NH_H2O)
- NH_H = 1
- deltaGof_H = 0
- deltaGpof_H = deltaGof_H + NH_H * ln(10) * R * T * pH_cy
- deltaH_CK = Navg_ATP + Navg_CR - Navg_PCR - Navg_ADP + NH_ATP4 + NH_HCR - NH_HPCR - NH_ADP3
- Kref_CK = 2.58
- deltaHo_CKo = -17.55
- deltaH1_CK = deltaHo_CKo + Icorr * (2^2 + 3^2 + 1^2 - 4^2 - 0^2)
- Kref_CKI = exp(ln(Kref_CK) + alphadebye * sqrt(I) * (2^2 + 3^2 + 1^2 - 4^2 - 0^2) / (1 + B * sqrt(I)))
- Kref_CKT = 10^(log10(Kref_CKI) - TcorrpKa * deltaH1_CK)
- deltaGpo_CK = (-R) * T * ln(Kref_CKT)
- Kapp_CK = exp((-deltaGpo_CK) / (R * T)) * 10^(-pH_cy) * P_ATP * P_CR / (P_PCR * P_ADP)
- deltaH_ADK = 2 * Navg_ADP - Navg_ATP - Navg_AMP + 2 * NH_ADP3 - NH_ATP4 - NH_AMP2
- deltaGpo_ADK = 2 * deltaGpof_ADP3 - deltaGpof_ATP4 - deltaGpof_AMP2
- Kapp_ADK = exp((-deltaGpo_ADK) / (R * T)) * P_ADP^2 / (P_ATP * P_AMP)
- deltaH_GP = Navg_G1P - Navg_Pi + 1 - NH_HPi2
- deltaGpo_GP = deltaGpo_GLY + deltaGpof_UG1P - deltaGpof_HPi2
- Kapp_GP = exp((-deltaGpo_GP) / (R * T)) * P_G1P / P_Pi
- deltaH_PGLM = Navg_G6P - Navg_G1P + NH_UG6P - NH_UG1P
- deltaGpo_PGLM = deltaGpof_UG6P - deltaGpof_UG1P
- Kapp_PGLM = exp((-deltaGpo_PGLM) / (R * T)) * P_G6P / P_G1P
- deltaH_PGI = Navg_F6P - Navg_G6P + NH_UF6P - NH_UG6P
- deltaGpo_PGI = deltaGpof_UF6P - deltaGpof_UG6P
- Kapp_PGI = exp((-deltaGpo_PGI) / (R * T)) * P_F6P / P_G6P
- deltaH_PFK = Navg_ADP + Navg_FDP - Navg_F6P - Navg_ATP + NH_ADP3 + NH_UFDP - NH_UF6P - NH_ATP4
- deltaGpo_PFK = deltaGpof_UFDP + deltaGpof_ADP3 + deltaGpof_H - deltaGpof_UF6P - deltaGpof_ATP4
- Kapp_PFK = exp((-deltaGpo_PFK) / (R * T)) * P_FDP * P_ADP / (P_F6P * P_ATP * 10^(-pH_cy))
- deltaH_ALD = Navg_DHAP + Navg_GAP - Navg_FDP + NH_UDHAP + NH_UGAP - NH_UFDP
- deltaGpo_ALD = deltaGpof_UDHAP + deltaGpof_UGAP - deltaGpof_UFDP
- Kapp_ALD = 1 * exp((-deltaGpo_ALD) / (R * T)) * P_GAP * P_FDP / P_DHAP
- deltaH_TPI = Navg_DHAP - Navg_GAP + NH_UDHAP - NH_UGAP
- deltaGpo_TPI = deltaGpof_UDHAP - deltaGpof_UGAP
- Kapp_TPI = exp((-deltaGpo_TPI) / (R * T)) * P_DHAP / P_GAP
- deltaH_GAPDH = Navg_13DPG - Navg_GAP - Navg_Pi + NH_U13DPG + NH_NADH - NH_UGAP - NH_HPi2 - NH_NAD
- deltaGpo_GAPDH = deltaGpof_U13DPG + deltaGpof_NADH + deltaGpof_H - deltaGpof_HPi2 - deltaGpof_UGAP - deltaGpof_NAD
- Kapp_GAPDH = exp((-deltaGpo_GAPDH) / (R * T)) * P_13DPG / (P_Pi * P_GAP * 10^(-pH_cy) * 1)
- deltaH_G3PDH = Navg_DHAP - Navg_G3P + NH_UDHAP + NH_NADH - NH_NAD - NH_UG3P
- deltaGpo_G3PDH = deltaGpof_H + deltaGpof_NADH + deltaGpof_UDHAP - deltaGpof_NAD - deltaGpof_UG3P
- Kapp_G3PDH = exp((-deltaGpo_G3PDH) / (R * T)) * P_DHAP / (P_G3P * 10^(-pH_cy))
- deltaH_PGK = Navg_3PG + Navg_ATP - Navg_13DPG - Navg_ADP + NH_U3PG + NH_ATP4 - NH_U13DPG - NH_ADP3
- deltaGpo_PGK = deltaGpof_ATP4 + deltaGpof_U3PG - deltaGpof_U13DPG - deltaGpof_ADP3
- Kapp_PGK = exp((-deltaGpo_PGK) / (R * T)) * P_ATP * P_3PG / (P_13DPG * P_ADP)
- deltaH_PGM = Navg_2PG - Navg_3PG + NH_U2PG - NH_U3PG
- deltaGpo_PGM = deltaGpof_U2PG - deltaGpof_U3PG
- Kapp_PGM = exp((-deltaGpo_PGM) / (R * T)) * P_2PG / P_3PG
- deltaH_ENOL = Navg_PEP - Navg_2PG + NH_H2O + NH_UPEP - NH_U2PG
- deltaGpo_ENOL = deltaGpof_H2O + deltaGpof_UPEP - deltaGpof_U2PG
- Kapp_ENOL = exp((-deltaGpo_ENOL) / (R * T)) * P_PEP / P_2PG
- deltaH_PK = Navg_PYR + Navg_ATP - Navg_PEP - Navg_ADP + NH_UPYR + NH_ATP4 - NH_UPEP - NH_ADP3
- deltaGpo_PK = deltaGpof_UPYR + deltaGpof_ATP4 - deltaGpof_H - deltaGpof_UPEP - deltaGpof_ADP3
- Kapp_PK = exp((-deltaGpo_PK) / (R * T)) * P_PYR * P_ATP * 10^(-pH_cy) / (P_PEP * P_ADP)
- deltaH_LDH = Navg_LAC - Navg_PYR + NH_ULAC + NH_NAD - NH_UPYR - NH_NADH
- deltaGpo_LDH = deltaGpof_ULAC + deltaGpof_NAD - deltaGpof_UPYR - deltaGpof_NADH - deltaGpof_H
- Kapp_LDH = exp((-deltaGpo_LDH) / (R * T)) * P_LAC * 10^(-pH_cy) / P_PYR
- deltaH_ATPase = Navg_ADP + Navg_Pi - Navg_ATP + NH_ADP3 + NH_HPi2 - NH_ATP4 - NH_H2O
- deltaGpo_ATPase = deltaGpof_ADP3 + deltaGpof_HPi2 + deltaGpof_H - deltaGpof_H2O - deltaGpof_ATP4
- Kapp_ATPase = exp((-deltaGpo_ATPase) / (R * T)) * P_ADP * P_Pi / (P_ATP * 10^(-pH_cy))
- Vfgly = Par_1
- expno = Par_100
- fracA = {Par_2 if expno != 45; 0.001 if time < 40; 0.004 if time >= 40 and time < 80; 0.01 if time >= 80 and time < 100; 0.04 if time >= 100}
- KgpA_glyf = Par_3
- KgpA_pi = Par_4
- KgpA_igly = Par_5
- KgpA_ipi = Par_6
- KgpA_glyb = Par_7
- KgpA_g1p = Par_8
- KgpA_ig1p = Par_9
- Dglya = 1 + Gly / KgpA_glyf + Pi / KgpA_pi + Gly * Pi / (KgpA_glyf * KgpA_ipi) + Gly / KgpA_glyb + G1P / KgpA_g1p + Gly * G1P / (KgpA_ig1p * KgpA_glyb)
- pa = 1.404 / (1 + 10^(5.94 - pH_cy) + 10^(pH_cy - 7.29))
- VbglyA = pa * Vfgly * KgpA_glyb * KgpA_ig1p / (KgpA_igly * KgpA_pi * Kapp_GP)
- glyAF = pa * Vfgly * Pi / (KgpA_igly * KgpA_pi) / Dglya
- glyAR = VbglyA * Gly / (KgpA_glyb * KgpA_ig1p) / Dglya
- flux_GPa = fracA * (Gly * glyAF - G1P * glyAR)
- fracB = 1 - fracA
- KgpB_pi = Par_10
- KgpB_ipi = Par_11
- KgpB_iglyf = Par_12
- KgpB_g1p = Par_13
- KgpB_ig1p = Par_14
- KgpB_iglyb = Par_15
- Kgp_amp = Par_16
- interactioncoeff = Par_17
- nH = Par_18
- M = (AMP / Kgp_amp)^nH / interactioncoeff / (1 + (AMP / Kgp_amp)^nH / interactioncoeff)
- Dglyb = 1 + Gly / KgpB_iglyf + Pi / KgpB_ipi + Gly / KgpB_iglyb + G1P / KgpB_ig1p + Gly * Pi / (KgpB_iglyf * KgpB_pi) + Gly * G1P / (KgpB_g1p * KgpB_iglyb)
- pb = 1.75 / (1 + 10^(6.12 - pH_cy) + 10^(pH_cy - 7.03))
- VbglyB = pb * Vfgly * KgpB_g1p * KgpB_iglyb / (KgpB_iglyf * KgpB_pi * Kapp_GP)
- glyBF = pb * M * Vfgly * Pi / (KgpB_iglyf * KgpB_pi) / Dglyb
- glyBR = M * VbglyB * Gly / (KgpB_g1p * KgpB_iglyb) / Dglyb
- flux_GPb = fracB * (Gly * glyBF - G1P * glyBR)
- Vffpglm = Par_19
- Kpglm_g1p = Par_20
- Kpglm_g6p = Par_21
- Vfpglm = Vffpglm * 1.329 / (1 + 10^(-pH_cy + 6.64) + 10^(pH_cy - 8.36))
- Vbpglm = Vfpglm * Kpglm_g6p / (Kpglm_g1p * Kapp_PGLM)
- v_PGLM = (Vfpglm * G1P / Kpglm_g1p - Vbpglm * G6P / Kpglm_g6p) / (1 + G1P / Kpglm_g1p + G6P / Kpglm_g6p)
- Vbbpgi = Par_22
- Kpgi_g6p = Par_23
- Kpgi_f6p = Par_24
- Vbpgi = Vbbpgi / (1 + 10^(-pH_cy + 6.94) + 10^(pH_cy - 9.35))
- Vfpgi = Vbpgi * Kpgi_g6p / Kpgi_f6p * Kapp_PGI
- v_PGI = (Vfpgi * G6P / Kpgi_g6p - Vbpgi * F6P / Kpgi_f6p) / (1 + F6P / Kpgi_f6p + G6P / Kpgi_g6p)
- Vffpfk = Par_25
- Kpfk_f6p = Par_26
- Kpfk_f6pT = Par_27
- Kpfk_atp = Par_28
- Kpfk_atpT = Par_29
- Kpfk_fbp = Par_30
- Kpfk_fbpT = Par_31
- Kpfk_adp = Par_32
- Kpfk_adpT = Par_33
- Kpfki = Par_34
- Kmpfk = Par_35
- d = Par_36
- e_ = Par_37
- Lo = Par_38
- Vfpfk = Vffpfk / (1 + (pH_cy / 6.8)^(-30))
- Vbpfk = Vfpfk * Kpfk_fbp * Kpfk_adp / (Kpfk_f6p * Kpfk_atp * Kapp_PFK)
- L = Lo * ((1 + ATP / Kpfki) / (1 + d * ATP / Kpfki) * (1 + e_ * AMP / Kmpfk) / (1 + AMP / Kmpfk))^4
- alpha = Kpfk_f6p * Kpfk_atp / (Kpfk_f6pT * Kpfk_atpT)
- Delta = (1 + F6P / Kpfk_f6p) * (1 + ATP / Kpfk_atp) + FBP / Kpfk_fbp + ADP / Kpfk_adp * (1 + FBP / Kpfk_fbp)
- Deltap = (1 + F6P / Kpfk_f6pT) * (1 + ATP / Kpfk_atpT) + FBP / Kpfk_fbpT + ADP / Kpfk_adpT * (1 + FBP / Kpfk_fbpT)
- v_PFK = (Vfpfk * F6P * ATP / (Kpfk_f6p * Kpfk_atp) / Delta - Vbpfk * ADP * FBP / (Kpfk_adp * Kpfk_fbp) / Delta) * (1 + alpha * L * (Deltap / Delta)^3) / (1 + L * (Deltap / Delta)^4)
- Vffald = Par_39
- Kald_fbp = Par_40
- Kald_dhap = Par_41
- Kald_gap = Par_42
- Vfald = Vffald * 1.013 / (1 + 10^(-pH_cy + 5.32) + 10^(pH_cy - 9.15))
- Vbald = Vfald * Kald_gap * Kald_dhap / (Kald_fbp * Kapp_ALD)
- v_ALD = (Vfald * FBP / Kald_fbp - Vbald * GAP * DHAP / (Kald_gap * Kald_dhap)) / (1 + FBP / Kald_fbp + GAP / Kald_gap + DHAP / Kald_dhap)
- Vfftpi = Par_43
- Ktpi_gap = Par_44
- Ktpi_dhap = Par_45
- Vftpi = Vfftpi
- Vbtpi = Vftpi * Ktpi_dhap / (Ktpi_gap * Kapp_TPI)
- v_TPI = (Vftpi * GAP / Ktpi_gap - Vbtpi * DHAP / Ktpi_dhap) / (1 + GAP / Ktpi_gap + DHAP / Ktpi_dhap)
- Vbbg3pdh = Par_46
- Kg3pdh_g3p = Par_47
- Kg3pdh_nad = Par_48
- Kg3pdh_dhap = Par_49
- Kg3pdh_nadh = Par_50
- Dg3pdh = (1 + G3P / Kg3pdh_g3p + NADH / Kg3pdh_nadh) * (1 + DHAP / Kg3pdh_dhap + NAD / Kg3pdh_nadh)
- Vbg3pdh = Vbbg3pdh
- Vfg3pdh = Vbg3pdh * Kg3pdh_g3p * Kg3pdh_nad * Kapp_G3PDH / (Kg3pdh_dhap * Kg3pdh_nadh)
- v_G3PDH = (Vfg3pdh * G3P * NAD / (Kg3pdh_g3p * Kg3pdh_nad) - Vbg3pdh * DHAP * NADH / (Kg3pdh_dhap * Kg3pdh_nadh)) / Dg3pdh
- Vffgad = Par_51
- Kgapdh_gap = Par_52
- Kgapdh_nad = Par_53
- Kgapdh_pi = Par_54
- Kgapdh_bpg = Par_55
- Kgapdh_nadh = Par_56
- Dgap = 1 + Pi / Kgapdh_pi + GAP / Kgapdh_gap + NAD / Kgapdh_nad + GAP * NAD / (Kgapdh_gap * Kgapdh_nad) + GAP * NAD * Pi / (Kgapdh_gap * Kgapdh_nad * Kgapdh_pi) + BPG / Kgapdh_bpg + NADH / Kgapdh_nadh + BPG * NADH / (Kgapdh_nadh * Kgapdh_bpg)
- Vfgad = Vffgad * 0.0007 * exp(pH_cy * 0.8979)
- Vbgad = Vfgad * Kgapdh_bpg * Kgapdh_nadh / (Kgapdh_gap * Kgapdh_pi * Kgapdh_nad * Kapp_GAPDH)
- v_GAPDH = (Vfgad * GAP * NAD * Pi / (Kgapdh_nad * Kgapdh_gap * Kgapdh_pi) - Vbgad * BPG * NADH / (Kgapdh_bpg * Kgapdh_nadh)) / Dgap
- Vbbpgk = Par_57
- Kpgk_bpg = Par_58
- Kpgk_adp = Par_59
- Kpgk_3pg = Par_60
- Kpgk_atp = Par_61
- Vbpgk = Vbbpgk
- Vfpgk = Vbpgk * Kpgk_bpg * Kpgk_adp / (Kpgk_3pg * Kpgk_atp) * Kapp_PGK
- D_PGK = 1 + ADP / Kpgk_adp + BPG / Kpgk_bpg + BPG * ADP / (Kpgk_bpg * Kpgk_adp) + P3G / Kpgk_3pg + ATP / Kpgk_atp + P3G * ATP / (Kpgk_3pg * Kpgk_atp)
- v_PGK = (Vfpgk * BPG * ADP / (Kpgk_adp * Kpgk_bpg) - Vbpgk * ATP * P3G / (Kpgk_atp * Kpgk_3pg)) / D_PGK
- Vffpgm = Par_62
- Kpgm_3pg = Par_63
- Kpgm_2pg = Par_64
- Vfpgm = Vffpgm * 0.989 / (1 + 10^(-pH_cy + 5.62) + 10^(pH_cy - 8.74))
- Vbpgm = Vfpgm * Kpgm_2pg / (Kpgm_3pg * Kapp_PGM)
- v_PGM = (Vfpgm * P3G / Kpgm_3pg - Vbpgm * P2G / Kpgm_2pg) / (1 + P3G / Kpgm_3pg + P2G / Kpgm_2pg)
- Vffen = Par_65
- Ken_2pg = Par_66
- Ken_pep = Par_67
- Vfen = Vffen
- Vben = Vfen * Ken_pep / (Ken_2pg * Kapp_ENOL)
- v_ENOL = (Vfen * P2G / Ken_2pg - Vben * PEP / Ken_pep) / (1 + PEP / Ken_pep + P2G / Ken_2pg)
- Vffpk = Par_68
- Kpk_pep = Par_69
- Kpk_adp = Par_70
- Kpk_pyr = Par_71
- Kpk_atp = Par_72
- Vfpk = Vffpk * 1.05 / (1 + 10^(-pH_cy + 5.58) + 10^(pH_cy - 8.79))
- Vbpk = Vfpk * Kpk_pyr * Kpk_atp / (Kpk_pep * Kpk_adp * Kapp_PK)
- v_PK = (Vfpk * PEP * ADP / (Kpk_pep * Kpk_adp) - Vbpk * PYR * ATP / (Kpk_pyr * Kpk_atp)) / (1 + PEP / Kpk_pep + ADP / Kpk_adp + PEP * ADP / (Kpk_pep * Kpk_adp) + ATP / Kpk_atp + PYR / Kpk_pyr + PYR * ATP / (Kpk_pyr * Kpk_atp))
- Vffldh = Par_73
- Kldh_pyr = Par_74
- Kldh_nadh = Par_75
- Kldh_lac = Par_76
- Kldh_nad = Par_77
- Vfldh = Vffldh * ((-0.1134) * pH_cy + 1.6069)
- Vbldh = Vfldh * Kldh_lac * Kldh_nad / (Kldh_pyr * Kldh_nadh * Kapp_LDH)
- v_LDH = (Vfldh * PYR * NADH / (Kldh_pyr * Kldh_nadh) - Vbldh * LAC * NAD / (Kldh_lac * Kldh_nad)) / (1 + PYR / Kldh_pyr + NADH / Kldh_nadh + PYR * NADH / (Kldh_pyr * Kldh_nadh) + LAC / Kldh_lac + NAD / Kldh_nad + LAC * NAD / (Kldh_lac * Kldh_nad))
- VmaxATPase = {Par_88 if expno != 5 and expno != 45; Par_88 if expno != 5 and expno = 45 and time >= 110; Par_88 if expno = 5 and time > 30; otherwise 0}
- Katp_ATPase = Par_89
- ATPase = VmaxATPase * ATP / (Katp_ATPase + ATP)
- VforCK = Par_78
- Kck_pcr = Par_79
- Kck_iatp = Par_80
- Kck_iadp = Par_81
- Kck_ipcr = Par_82
- Kck_cr = Par_83
- VrevCK = VforCK / Kapp_CK * Kck_iatp * Kck_cr / (Kck_iadp * Kck_pcr)
- CK = (VrevCK * ATP * Cr / (Kck_iatp * Kck_cr) - VforCK * ADP * PCr / (Kck_iadp * Kck_pcr)) / (1 + ADP / Kck_iadp + PCr / Kck_ipcr + PCr * ADP / (Kck_iadp * Kck_pcr) + ATP / Kck_iatp + Cr * ATP / (Kck_cr * Kck_iatp))
- Vfadk = Par_84
- Kadk_amp = Par_85
- Kadk_atp = Par_86
- Kadk_adp = Par_87
- Vbadk = Vfadk * Kadk_adp^2 / (Kadk_amp * Kadk_atp * Kapp_ADK)
- ADK = (Vfadk * ATP * AMP / (Kadk_atp * Kadk_amp) - Vbadk * (ADP / Kadk_adp)^2) / (1 + ATP / Kadk_atp + AMP / Kadk_amp + ATP * AMP / (Kadk_atp * Kadk_amp) + 2 * ADP / Kadk_adp + ADP^2 / Kadk_adp^2)
- carnosine = Par_92
- tris = Par_91
- acetate = Par_93
- bufcapfixed = ln(10) * carnosine * 10^(-pH_cy - 6.87) / (10^(-pH_cy) + 10^(-6.87))^2 + ln(10) * tris * 10^(-pH_cy - 8.3) / (10^(-pH_cy) + 10^(-8.3))^2 + ln(10) * acetate * 10^(-pH_cy - 4.8) / (10^(-pH_cy) + 10^(-4.8))^2
- bufcapmetab = ln(10) * 10^(-pH_cy) * c0 * (1 + dNavgPidH * Pi + dNavgATPdH * ATP + dNavgADPdH * ADP + dNavgAMPdH * AMP + dNavgPCRdH * PCr + dNavgCRdH * Cr + dNavgG1PdH * G1P + dNavgG6PdH * G6P + dNavgF6PdH * F6P + dNavgFDPdH * FBP + dNavgGAPdH * GAP + dNavgDHAPdH * DHAP + dNavgG3PdH * G3P + dNavg13DPGdH * BPG + dNavg3PGdH * P3G + dNavg2PGdH * P2G + dNavgPEPdH * PEP + dNavgPYRdH * PYR + dNavgLACdH * LAC)
- protons_consumed = deltaH_CK * (-CK) + deltaH_ADK * ADK + deltaH_PGLM * v_PGLM + deltaH_GP * (flux_GPa + flux_GPb) + deltaH_PGI * v_PGI + deltaH_PFK * v_PFK + deltaH_ALD * v_ALD + deltaH_TPI * v_TPI + deltaH_GAPDH * v_GAPDH + deltaH_PGK * v_PGK + deltaH_PGM * v_PGM + deltaH_ENOL * v_ENOL + deltaH_PK * v_PK + deltaH_LDH * v_LDH + deltaH_G3PDH * v_G3PDH
- CKprtflux = deltaH_CK * (-CK)
- glycprtflux = deltaH_PGLM * v_PGLM + deltaH_GP * (flux_GPa + flux_GPb) + deltaH_PGI * v_PGI + deltaH_PFK * v_PFK + deltaH_ALD * v_ALD + deltaH_TPI * v_TPI + deltaH_GAPDH * v_GAPDH + deltaH_PGK * v_PGK + deltaH_PGM * v_PGM + deltaH_ENOL * v_ENOL + deltaH_PK * v_PK + deltaH_LDH * v_LDH + deltaH_G3PDH * v_G3PDH
- pHODEterm1 = protons_consumed / (bufcapfixed + bufcapmetab)
- pHODEterm2 = (dNavgPidmg * Pi + dNavgATPdmg * ATP + dNavgADPdmg * ADP + dNavgAMPdmg * AMP + dNavgPCRdmg * PCr + dNavgCRdmg * Cr + dNavgG1Pdmg * G1P + dNavgG6Pdmg * G6P + dNavgF6Pdmg * F6P + dNavgFDPdmg * FBP + dNavgGAPdmg * GAP + dNavgDHAPdmg * DHAP + dNavgG3Pdmg * G3P + dNavg13DPGdmg * BPG + dNavg3PGdmg * P3G + dNavg2PGdmg * P2G + dNavgPEPdmg * PEP + dNavgPYRdmg * PYR + dNavgLACdmg * LAC) / (bufcapfixed + bufcapmetab)
- denom_mgODE = -1 - (dmgATP2dmg * ATP + dmgADPdmg * ADP + dmgAMPdmg * AMP + dmgPidmg * Pi + dmgPCRdmg * PCr + dmgG1Pdmg * G1P + dmgFDPdmg * FBP + dmgG3Pdmg * G3P + dmgDHAPdmg * DHAP + dmgPEPdmg * PEP + dmg2PGdmg * P2G + dmgLACdmg * LAC)
- RHSterm1_mgODE = (dmgATP2dpH * ATP + dmgADPdpH * ADP + dmgAMPdpH * AMP + dmgPidpH * Pi + dmgPCRdpH * PCr + dmgG1PdpH * G1P + dmgFDPdpH * FBP + dmgG3PdpH * G3P + dmgDHAPdpH * DHAP + dmgPEPdpH * PEP + dmg2PGdpH * P2G + dmgLACdpH * LAC) / denom_mgODE
- denomMgpHODE = 1 - RHSterm1_mgODE * pHODEterm2
- dPCrdt = CK
- dCrdt = -CK
- dNADdt = -v_GAPDH - v_G3PDH + v_LDH
- dNADHdt = v_GAPDH + v_G3PDH - v_LDH
- dATPdt = -CK - ADK - v_PFK + v_PGK + v_PK - ATPase
- dADPdt = CK + 2 * ADK + v_PFK - v_PGK - v_PK + ATPase
- dAMPdt = -ADK
- dPidt = -(flux_GPa + flux_GPb) - v_GAPDH + ATPase
- dGlydt = -(flux_GPa + flux_GPb)
- dG1Pdt = flux_GPa + flux_GPb - v_PGLM
- dG6Pdt = v_PGLM - v_PGI
- dF6Pdt = v_PGI - v_PFK
- dFBPdt = v_PFK - v_ALD
- dDHAPdt = v_ALD + v_TPI + v_G3PDH
- dG3Pdt = -v_G3PDH
- dGAPdt = v_ALD - v_TPI - v_GAPDH
- dBGPdt = v_GAPDH - v_PGK
- dP3Gdt = v_PGK - v_PGM
- dP2Gdt = v_PGM - v_ENOL
- dPEPdt = v_ENOL - v_PK
- dPYRdt = v_PK - v_LDH
- dLACdt = v_LDH
- RHSterm2_mgODE = (mgATP2 * dATPdt + mgADP * dADPdt + mgAMP * dAMPdt + mgPi * dPidt + mgPCR * dPCrdt + mgG1P * dG1Pdt + mgFDP * dFBPdt + mgG3P * dG3Pdt + mgDHAP * dDHAPdt + mgPEP * dPEPdt + mg2PG * dP2Gdt + mgLAC * dLACdt) / denom_mgODE
- fixmg = 1
- fixpH = Par_99

Parameters
R = 0.008314; T1 = 298.15; PCr = 1e-09; Cr = 0.03; NAD = 0.0005; NADH = 1e-09; ATP = 0.005; ADP = 1e-09; AMP = 1e-09; Pi = 0.03; Gly = 0.04; G1P = 1e-09
G6P = 1e-09; F6P = 1e-09; FBP = 1e-09; DHAP = 1e-09; G3P = 1e-09; GAP = 1e-09; BPG = 1e-09; P3G = 1e-09; P2G = 1e-09; PEP = 1e-09; PYR = 1e-09; LAC = 1e-09
Mg = 0.000513266; pH_calc = 7.8; protonload = 0